Reaction: C00078_biomass + a tRNATrp = L-Tryptophanyl-tRNA(Trp)
Not balanced or not checked.
Compounds:
- C00078_biomass (MNXM496847; seedM:cpd29892)
- a tRNATrp (MNXM90755; metacycM:TRP-tRNAs), C28H34N11O21P3*, charge -3, SMILES [*]OP(=O)([O-])OC[C@H]1O[C@@H](N2C=CC(N)=NC2=O)[C@H](O)[C@@H]1OP(=O)([O-])OC[C@H]1O[C@@H](N2C=CC(N)=NC2=O)[C@H](O)[C@@H]1OP(=O)([O-])OC[C@H]1O[C@@H](N2C=NC3=C(N)N=CN=C32)[C@H](O)[C@@H]1O
- L-Tryptophanyl-tRNA(Trp) (MNXM741203; seedM:cpd12336)

The same reaction in each source database:
- ModelSEED: L-Tryptophanyl-tRNA(Trp) = tRNA(Trp) + C00078_biomass

Names: Bc24

Source identifiers: ModelSEED rxn31624
MetaNetX MNXR179939
